MNXR116811: RXN-11259.c

Reaction: spermidine + 3 (E)-feruloyl-CoA = N(1),N(5),N(10)-tris[(E)-feruloyl]spermidine + 3 H(+) + 3 CoA
Mass and charge balanced.
Compounds:
- spermidine (MNXM124; chebi:57834), C7H22N3, charge 3, SMILES [NH3+]CCCC[NH2+]CCC[NH3+]
- (E)-feruloyl-CoA (MNXM1369395; chebi:87305), C31H40N7O19P3S, charge -4, SMILES COC1=CC(/C=C/C(=O)SCCNC(=O)CCNC(=O)[C@H](O)C(C)(C)COP(=O)([O-])OP(=O)([O-])OC[C@H]2O[C@@H](N3C=NC4=C3N=CN=C4N)[C@H](O)[C@@H]2OP(=O)([O-])[O-])=CC=C1O
- N(1),N(5),N(10)-tris[(E)-feruloyl]spermidine (MNXM1370656; chebi:232326), C37H43N3O9, charge 0, SMILES COC1=CC(/C=C/C(=O)N(CCCCNC(=O)/C=C/C2=CC(OC)=C(O)C=C2)CCCNC(=O)/C=C/C2=CC(OC)=C(O)C=C2)=CC=C1O
- H(+) (MNXM1; mnx:PROTON), H, charge 1, SMILES [H+]
- CoA (MNXM727276; chebi:57287), C21H32N7O16P3S, charge -4, SMILES CC(C)(COP(=O)([O-])OP(=O)([O-])OC[C@H]1O[C@@H](N2C=NC3=C2N=CN=C3N)[C@H](O)[C@@H]1OP(=O)([O-])[O-])[C@@H](O)C(=O)NCCC(=O)NCCS
EC numbers: 2.3.1.-; 2.3.1.M34

The same reaction in each source database:
- MetaCyc RXN-11259: 3 feruloyl-CoA + spermidine => 3 coenzyme A + triferuloyl spermidine + 3 H+
- ModelSEED rxn21584 (RXN-11259.c): Spermidine + 3 Feruloyl-CoA = 3 CoA + 3 H+ + N1,N5,N10-Triferuloyl spermidine
